TBL1Y: innate immunity interactions
Curated in InnateDB. Organism: Homo sapiens.

TBL1Y physically interacts with TAB2 (physical interaction). gst pull down, PMID 12150997